SEED subsystem: Experimental Iddo 1

Functional roles, each with the reactions it catalyses.

GTP pyrophosphokinase (EC 2.7.6.5)
  rxn00303: ATP + GTP <=> AMP + Guanosine 5'-triphosphate,3'-diphosphate
GTP pyrophosphokinase (EC 2.7.6.5), (p)ppGpp synthetase I
  rxn00303: ATP + GTP <=> AMP + Guanosine 5'-triphosphate,3'-diphosphate
Fructose-bisphosphate aldolase class II (EC 4.1.2.13)
  rxn00786: D-fructose-1,6-bisphosphate <=> Glycerone-phosphate + Glyceraldehyde3-phosphate
  rxn01334: Sedoheptulose 1,7-bisphosphate <=> Glycerone-phosphate + D-Erythrose4-phosphate
  rxn01870: D-fructose-1-phosphate <=> Glycerone-phosphate + D-Glyceraldehyde
Acetyl-coenzyme A carboxyl transferase beta chain (EC 6.4.1.2)
  rxn06673: Acetyl-CoA + Carboxybiotin-carboxyl-carrier protein <=> Malonyl-CoA + Holo-[carboxylase]

Class: Experimental Subsystems